# large subunit ribosomal protein L20
KEGG ortholog K02887
Symbol: RP-L20, MRPL20, rplT

[Pathways]
  Ribosome (map03010)

[Functional classification]
  KEGG Orthology (KO) > Brite Hierarchies > Protein families: genetic information processing > Ribosome
  Ribosome > Ribosomal proteins > Mitochondria/ Chloroplast > Large subunit
  Ribosome > Ribosomal proteins > Bacteria > Large subunit
  Ribosomal proteins [br01610.html] > Ribosomal proteins in prokaryotes and eukaryotes

[Genes in model organisms]
  Homo sapiens (human): MRPL20
  Mus musculus (house mouse): Mrpl20
  Drosophila melanogaster (fruit fly): mRpL20
  Caenorhabditis elegans (nematode): mrpl-20
  Arabidopsis thaliana (thale cress): AT1G16740, rpl20
  Escherichia coli K-12 MG1655: rplT
  Bacillus subtilis subsp. subtilis 168: rplT
  Rattus norvegicus (rat): Mrpl20
  Danio rerio (zebrafish): mrpl20
  Oryza sativa japonica (Japanese rice): rpl20, 4324162, 4339398
  Mycobacterium tuberculosis H37Rv: rplT
  Pseudomonas aeruginosa PAO1: rplT
  Synechocystis sp. PCC 6803: rpl20

[Cross-references]
  COG: COG0292
  GO: 0005762 0022625

[References]
  Haentjens-Sitri J et al. A competition mechanism regulates the translation of the Escherichia coli operon encoding ribosomal proteins L35 and L20. J Mol Biol 375:612-25 (2008) doi:10.1016/j.jmb.2007.10.058
